Kdo transfer to lipid IVA (P. putida) (MetaCyc pathway; reactions matched in BKMS-react)

1. CMP-3-deoxy-beta-D-manno-octulosonate + lipid IVA (P. putida) = alpha-Kdo-(2rarr6)-lipid IVA (P. putida) + CMP + H+
   enzyme: lipid IVA 3-deoxy-D-manno-octulosonic acid transferase (EC 2.4.99.12) [Escherichia coli K-12 waaA; Arabidopsis thaliana KDTA]
   note: natural substrates
   ids: MetaCyc RXN-20790
2. CMP-3-deoxy-beta-D-manno-octulosonate + alpha-Kdo-(2rarr6)-lipid IVA (P. putida) = alpha-Kdo-(2->4)-alpha-Kdo-(2->6)-lipid IVA (P. putida) + CMP + H+
   enzyme: (Kdo)-lipid IVA 3-deoxy-D-manno-octulosonic acid transferase (EC 2.4.99.13) [Escherichia coli K-12 waaA; Arabidopsis thaliana KDTA]
   note: natural substrates
   ids: MetaCyc RXN-20791
Gene names in square brackets are Swiss-Prot proteins with that EC number.